MNXR169651: reaction in the MetaNetX namespace

Reaction: (9S)-hydroperoxy-(10E,12Z)-octadecadienoate = (11S)-hydroperoxy-(9Z,12Z)-octadecadienoate
Mass and charge balanced.
Compounds:
- (9S)-hydroperoxy-(10E,12Z)-octadecadienoate (MNXM1105885; chebi:60955), C18H31O4, charge -1, SMILES CCCCC/C=C\C=C\[C@H](CCCCCCCC(=O)[O-])OO
- (11S)-hydroperoxy-(9Z,12Z)-octadecadienoate (MNXM4154; chebi:57467), C18H31O4, charge -1, SMILES CCCCC/C=C\[C@@H](/C=C\CCCCCCCC(=O)[O-])OO

The same reaction in each source database:
- Rhea 51276: (11S)-hydroperoxy-(9Z,12Z)-octadecadienoate = (9S)-hydroperoxy-(10E,12Z)-octadecadienoate
